D-galactose degradation I (Leloir pathway)

Source: MetaCyc pathway diagram

Identifier: PWY-6317

Processes:
1. β-D-galactose <=> α-D-galactose
   catalysed by: Mro [outer membrane-bounded periplasmic space]; GalM; GalM (inhibited by 2-deoxy-D-glucose, D-mannose); aldose 1-epimerase
2. α-D-galactose + ATP <=> α-D-galactose 1-phosphate + H+ + ADP
   catalysed by: galactokinase (needs or is activated by Mn2+, Mg2+, Co2+) (inhibited by α-D-galactose 1-phosphate, Hg2+, Zn2+, ADP, Cu2+); galactokinase [cytoplasm]; GalK; GalK (needs or is activated by Mg2+, 2-mercaptoethanol); galactokinase
3. α-D-galactose 1-phosphate + UDP-α-D-glucose <=> UDP-α-D-galactose + α-D-glucopyranose 1-phosphate
   catalysed by: galactose 1-phosphate uridyl transferase; GalT; galactose-1-phosphate uridylyltransferase
4. α-D-glucopyranose 1-phosphate <=> D-glucopyranose 6-phosphate
   catalysed by: PgcA; PGM 1 [cytoplasm]; PgmA; phosphoglucomutase-2 (inhibited by Li+); PGM 2; Pgm (needs or is activated by Mg2+, α-glucose 1,6-bisphosphate, cys) (inhibited by dTDP, Fe2+, Be2+, Cu+, α-glucose 1,6-bisphosphate, Mn2+, p-chloromercuribenzoate, α-D-glucopyranose 1-phosphate, acetyl-CoA, GTP, coenzyme A, Al3+); PgmA (needs or is activated by Mg2+, α-glucose 1,6-bisphosphate); phosphoglucomutase (needs or is activated by 1H-imidazole, cys, his, α-glucose 1,6-bisphosphate, Mg2+) (inhibited by vanadate); StpPGM; PGM 2 (needs or is activated by Mg2+); PgmA (inhibited by β-D-fructose 2,6-bisphosphate); AlgC; phosphoglucomutase-1; phosphoglucomutase
5. UDP-α-D-glucose <=> UDP-α-D-galactose
   catalysed by: Rv3634c; UDP-glucose 4-epimerase (needs or is activated by NAD+) (inhibited by NADH, UDP-α-D-xylose, UDP-N-acetyl-α-D-glucosamine, UDP-α-D-glucuronate, UDP-L-arabinose, NADPH, UDP); UDP-galactose 4-epimerase (needs or is activated by NAD+) (inhibited by NADH); GalE (needs or is activated by NAD+) (inhibited by P1-uridyl-P2-methyl diphosphate, uridine-5'-diphosphate bromoacetol, UMP, P1-uridyl-P2-phenyl diphosphate, uridine-5'-diphosphate chloroacetol, UDP-6-deoxy-α-D-galactose, 8-anilinonaphthalenesulfonate, p-(bromoacetamido)phenyl uridyl pyrophosphate); UDP-glucose 4-epimerase; GalE; UgeA [cytoplasm]; UDP-galactose 4-epimerase
